MNXR150801: tryprostatin B,[reduced NADPH---hemoprotein reductase]:oxygen oxidoreductase (6-hydroxytryprostatin B-forming)

Reaction: tryprostatin B (MNXM1100309) + [Reduced NADPH---hemoprotein reductase] (MNXM728239) + O2 (MNXM735438) = 6-hydroxytryprostatin B (MNXM1100310) + [Oxidized NADPH---hemoprotein reductase] (MNXM729103) + H2O (WATER)
Not balanced or not checked.
Compounds:
- tryprostatin B (MNXM1100309; chebi:72760), C21H25N3O2, charge 0, SMILES CC(C)=CCC1=C(C[C@@H]2NC(=O)[C@@H]3CCCN3C2=O)C2=C(C=CC=C2)N1
- [Reduced NADPH---hemoprotein reductase] (MNXM728239; keggC:C03024)
- O2 (MNXM735438; chebi:15379), O2, charge 0, SMILES O=O
- 6-hydroxytryprostatin B (MNXM1100310; chebi:72762), C21H25N3O3, charge 0, SMILES CC(C)=CCC1=C(C[C@@H]2NC(=O)[C@@H]3CCCN3C2=O)C2=C(C=C(O)C=C2)N1
- [Oxidized NADPH---hemoprotein reductase] (MNXM729103; keggC:C03161)
- H2O (WATER; mnx:WATER), H2O, charge 0, SMILES [H]O[H]
EC numbers: 1.14.14.118 (tryprostatin B 6-hydroxylase)

The same reaction in each source database:
- KEGG R10321 (tryprostatin B,[reduced NADPH---hemoprotein reductase]:oxygen oxidoreductase (6-hydroxytryprostatin B-forming)): Tryprostatin B + [Reduced NADPH---hemoprotein reductase] + Oxygen <=> 6-Hydroxytryprostatin B + [Oxidized NADPH---hemoprotein reductase] + H2O
